Organism: Dictyostelium discoideum
Source: Gene Ontology annotations (dictyBase)

Repressed targets (1):
- pkaC (P34099), PKA family protein kinase: target of cAMP-dependent protein kinase inhibitor activity, direct assay, PMID 2450571; target of cAMP-dependent protein kinase regulator activity, mutant phenotype, PMID 1728597

Protein: pkaR
Regulator gene: DDB_G0279413, protein kinase A regulatory subunit
